Organism: Homo sapiens

Complexes listed under this subunit:
[this subunit] x2 [PDB; PDB:5w45]

Subunit: APOBEC3H